Pathogenesis of RON receptor tyrosine kinase in cancer cells: activation mechanism, functional crosstalk, and signaling addiction
Pathogenesis of RON receptor tyrosine kinase in cancer cells: activation mechanism, functional crosstalk, and signaling addiction. Ming-Hai Wang, et al. J Biomed Res. 2013 Sep;27(5):345-356. PMC3783819, F3

The crosstalk of RON with MET, EGFR, and IGF-1R occurs in various cancer cells and cause increased tumorigenic activity. RON also crosstalks with viral envelope oncoproteins derived from JSRV and FLV to cell transformation and proliferation. At least four signaling pathways are activated upon crosstalking. The β-catenin pathway is stimulated through RON-mediated PI-3K-AKT pathway that activates protein dishevel (DVL) and inactivates glycogen synthase kinase (GSK)-3β leading to cytoplasmic β-catenin accumulation and nuclear translocation. The crosstalk between RON and the NF-κB pathway causes cancer cell growth, angiogenesis, and survival. NF-κB also directly binds the RON promoter, increases RON transcription, and enhances RON-mediated cancer cell migration. In epithelial cells, RON crosstalks with TGF-β signaling to induce EMT for cancer cell invasiveness. Moreover, RONΔ55 binds the FLV envelope protein and interacts with the JAK-Stat3 pathway to induce erythropoietin-independent proliferation of erythroid cells. CM, cell membrane; CXCL, Chemokine (C-X-C motif) ligand; Gab, GRB2-associated-binding protein; IKK, IκB Kinase; IRS-1, insulin receptor substrate-1; JAK, Janus kinase; MMP, matrix metallopeptidase; NM nuclear membrane. SMA, smooth muscle actin; Smad, mothers against decapentaplegic homolog; Stat, signal transducer and activator of transcription; and VEGF, vascular endothelial growth factor.

Text mining of the figure suggests these Homo sapiens genes: HGF, IGF1, EGF, IGF1R, EGFR, GRB2, GAB2, SMAD2, STAT3, RELA, SAMD9L, CCND1, CD44, MYC, MMP2, CXCL1, CTNNB1
